A compound

## Properties
Formula: C20H34AuO9PS
Exact mass: 678.1327
Mol weight: 678.49

## Classification
Glycosides > S-glycosides

Name of this compound: Auranofin
KEGG compound C06836

## Comment
Same as: D00237

## Cross-references
CAS: 34031-32-8
PubChem: 9054
